long-chain-3-hydroxyacyl-CoA dehydrogenase
Rhea reaction RHEA:52656

Enzyme classification: EC 1.1.1.211, long-chain-3-hydroxyacyl-CoA dehydrogenase
Equation: a long-chain (3S)-3-hydroxy fatty acyl-CoA + NAD(+) = a long-chain 3-oxo-fatty acyl-CoA + NADH + H(+)
Left side:
- a long-chain (3S)-3-hydroxy fatty acyl-CoA [long-chain (3S)-hydroxy fatty acyl-CoA(4−)]: CHEBI:136757; formula C24H35N7O18P3SR, charge -4; SMILES *[C@H](O)CC(=O)SCCNC(=O)CCNC(=O)[C@H](O)C(C)(C)COP(=O)([O-])OP(=O)([O-])OC[C@H]1O[C@@H](n2cnc3c(N)ncnc32)[C@H](O)[C@@H]1OP(=O)([O-])[O-]
- NAD(+) [NAD(1−)]: CHEBI:57540; formula C21H26N7O14P2, charge -1; SMILES NC(=O)c1ccc[n+]([C@@H]2O[C@H](COP(=O)([O-])OP(=O)([O-])OC[C@H]3O[C@@H](n4cnc5c(N)ncnc54)[C@H](O)[C@@H]3O)[C@@H](O)[C@H]2O)c1
Right side:
- a long-chain 3-oxo-fatty acyl-CoA [long-chain 3-oxo-fatty acyl-CoA(4−)]: CHEBI:136758; formula C24H33N7O18P3SR, charge -4; SMILES *C(=O)CC(=O)SCCNC(=O)CCNC(=O)[C@H](O)C(C)(C)COP(=O)([O-])OP(=O)([O-])OC[C@H]1O[C@@H](n2cnc3c(N)ncnc32)[C@H](O)[C@@H]1OP(=O)([O-])[O-]
- NADH [NADH(2−)]: CHEBI:57945; formula C21H27N7O14P2, charge -2; SMILES NC(=O)C1=CN([C@@H]2O[C@H](COP(=O)([O-])OP(=O)([O-])OC[C@H]3O[C@@H](n4cnc5c(N)ncnc54)[C@H](O)[C@@H]3O)[C@@H](O)[C@H]2O)C=CC1
- H(+) [hydron]: CHEBI:15378; formula H, charge 1; SMILES [H+]
Reaction SMILES (left to right): *[C@H](O)CC(=O)SCCNC(=O)CCNC(=O)[C@H](O)C(C)(C)COP(=O)([O-])OP(=O)([O-])OC[C@H]1O[C@@H](N2C=NC3=C2N=CN=C3N)[C@H](O)[C@@H]1OP(=O)([O-])[O-].NC(=O)C1=CC=C[N+]([C@@H]2O[C@H](COP(=O)([O-])OP(=O)([O-])OC[C@H]3O[C@@H](N4C=NC5=C4N=CN=C5N)[C@H](O)[C@@H]3O)[C@@H](O)[C@H]2O)=C1>>*C(=O)CC(=O)SCCNC(=O)CCNC(=O)[C@H](O)C(C)(C)COP(=O)([O-])OP(=O)([O-])OC[C@H]1O[C@@H](N2C=NC3=C2N=CN=C3N)[C@H](O)[C@@H]1OP(=O)([O-])[O-].NC(=O)C1=CN([C@@H]2O[C@H](COP(=O)([O-])OP(=O)([O-])OC[C@H]3O[C@@H](N4C=NC5=C4N=CN=C5N)[C@H](O)[C@@H]3O)[C@@H](O)[C@H]2O)C=CC1.[H+]
Status: approved, chemically balanced.
Gene Ontology function: GO:0016509 long-chain (3S)-3-hydroxyacyl-CoA dehydrogenase (NAD+) activity
Cross-references: MetaCyc 1.1.1.211-RXN
Specific form of: a (3S)-3-hydroxyacyl-CoA + NAD(+) = a 3-oxoacyl-CoA + NADH + H(+) (RHEA:22432)
General form of 27 reaction(s):
- (3S)-hydroxyhexadecanoyl-CoA + NAD(+) = 3-oxohexadecanoyl-CoA + NADH + H(+) (RHEA:31159)
- (3S)-hydroxytetradecanoyl-CoA + NAD(+) = 3-oxotetradecanoyl-CoA + NADH + H(+) (RHEA:31167)
- (3S)-hydroxy-(9Z-octadecenoyl)-CoA + NAD(+) = 3-oxo-(9Z-octadecenoyl)-CoA + NADH + H(+) (RHEA:47428)
- (3S)-hydroxy-(7Z-hexadecenoyl)-CoA + NAD(+) = 3-oxo-(7Z-hexadecenoyl)-CoA + NADH + H(+) (RHEA:47440)
- (3S)-hydroxy-(5Z-tetradecenoyl)-CoA + NAD(+) = 3-oxo-(5Z-tetradecenoyl)-CoA + NADH + H(+) (RHEA:47456)
- (3S)-hydroxydocosanoyl-CoA + NAD(+) = 3-oxodocosanoyl-CoA + NADH + H(+) (RHEA:78727)
- (3S)-hydroxyeicosanoyl-CoA + NAD(+) = 3-oxoeicosanoyl-CoA + NADH + H(+) (RHEA:78731)
- (3S)-hydroxyoctadecanoyl-CoA + NAD(+) = 3-oxooctadecanoyl-CoA + NADH + H(+) (RHEA:78739)
- (3S)-hydroxy-(9Z-hexadecenoyl)-CoA + NAD(+) = 3-oxo-(9Z-hexadecenoyl)-CoA + NADH + H(+) (RHEA:82931)
- (3S)-hydroxy-(7Z)-tetradecenoyl-CoA + NAD(+) = 3-oxo-(7Z)-tetradecenoyl-CoA + NADH + H(+) (RHEA:82999)
- (3S)-hydroxy-(11Z)-octadecenoyl-CoA + NAD(+) = 3-oxo-(11Z)-octadecenoyl-CoA + NADH + H(+) (RHEA:83031)
- (3S)-hydroxy-(13Z)-docosenoyl-CoA + NAD(+) = 3-oxo-(13Z)-docosenoyl-CoA + NADH + H(+) (RHEA:83075)
- (3S)-hydroxy-(11Z)-eicosenoyl-CoA + NAD(+) = 3-oxo-(11Z)-eicosenoyl-CoA + NADH + H(+) (RHEA:83079)
- (3S)-hydroxy-(6Z)-hexadecenoyl-CoA + NAD(+) = 3-oxo-(6Z)-hexadecenoyl-CoA + NADH + H(+) (RHEA:83139)
- (3S)-hydroxy-(6Z)-octadecenoyl-CoA + NAD(+) = 3-oxo-(6Z)-octadecenoyl-CoA + NADH + H(+) (RHEA:83215)
- (3S)-hydroxy-(11Z)-docosenoyl-CoA + NAD(+) = 3-oxo-(11Z)-docosenoyl-CoA + NADH + H(+) (RHEA:83327)
- (3S)-hydroxy-(9Z)-eicosenoyl-CoA + NAD(+) = 3-oxo-(9Z)-eicosenoyl-CoA + NADH + H(+) (RHEA:83363)
- (3S)-hydroxy-(7Z)-octadecenoyl-CoA + NAD(+) = 3-oxo-(7Z)-octadecenoyl-CoA + NADH + H(+) (RHEA:83379)
- (3S)-hydroxy-(5Z)-hexadecenoyl-CoA + NAD(+) = 3-oxo-(5Z)-hexadecenoyl-CoA + NADH + H(+) (RHEA:83395)
- (3S)-hydroxy-(7Z,10Z)-hexadecadienoyl-CoA + NAD(+) = 3-oxo-(7Z,10Z)-hexadecadienoyl-CoA + NADH + H(+) (RHEA:84411)
- (3S)-hydroxy-(8Z)-tetradecenoyl-CoA + NAD(+) = 3-oxo-(8Z)-tetradecenoyl-CoA + NADH + H(+) (RHEA:84415)
- (3S)-hydroxy-(9Z,12Z)-octadecadienoyl-CoA + NAD(+) = 3-oxo-(9Z,12Z)-octadecadienoyl-CoA + NADH + H(+) (RHEA:84427)
- (3S)-hydroxy-(9Z,12Z,15Z)-octadecatrienoyl-CoA + NAD(+) = 3-oxo-(9Z,12Z,15Z)-octadecatrienoyl-CoA + NADH + H(+) (RHEA:84671)
- (3S)-hydroxy-(7Z,10Z,13Z)-hexadecatrienoyl-CoA + NAD(+) = 3-oxo-(7Z,10Z,13Z)-hexadecatrienoyl-CoA + NADH + H(+) (RHEA:84675)
- (3S)-hydroxy-(8Z,11Z)-tetradecadienoyl-CoA + NAD(+) = 3-oxo-(8Z,11Z)-tetradecadienoyl-CoA + NADH + H(+) (RHEA:84679)
- (3S)-hydroxy-(6Z,9Z,12Z)-octadecatrienoyl-CoA + NAD(+) = 3-oxo-(6Z,9Z,12Z)-octadecatrienoyl-CoA + NADH + H(+) (RHEA:84691)
- (3S)-hydroxy-(6Z,9Z,12Z,15Z)-octadecatetraenoyl-CoA + NAD(+) = 3-oxo-(6Z,9Z,12Z,15Z)-octadecatetraenoyl-CoA + NADH + H(+) (RHEA:85131)

Enzymes curated in Swiss-Prot (4 proteins, 4 organisms):
- Homo sapiens (Human): HADHA, Trifunctional enzyme subunit alpha, mitochondrial (P40939; physiological direction left-to-right; experimental; PMID:1550553, PMID:8135828, PMID:8163672)
- Mus musculus (Mouse): Hadha, Trifunctional enzyme subunit alpha, mitochondrial (Q8BMS1; physiological direction left-to-right; by similarity)
- Rattus norvegicus (Rat): Hadha, Trifunctional enzyme subunit alpha, mitochondrial (Q64428; physiological direction left-to-right; by similarity)
- Sus scrofa (Pig): HADHA, Trifunctional enzyme subunit alpha, mitochondrial (Q29554; physiological direction left-to-right; by similarity)

Literature: PMID:7150615, PMID:7846063, PMID:7936829
